MNXR174816: ATP phosphohydrolase (disaccharide-importing)

Reaction: H(+) (MNXM1) [side 1] + ADP (MNXM40333) [side 1] + beta-D-galactosyl-(1->4)-L-rhamnose (MNXM5070) [side 1] + phosphate (MNXM9) [side 1] = ATP (MNXM3) [side 1] + beta-D-galactosyl-(1->4)-L-rhamnose (MNXM5070) [side 2] + H2O (WATER) [side 1]
Mass and charge balanced. Transport between compartments.
EC numbers: 3.6.3.18 (Transferred entry: 7.5.2.2)

The same reaction in each source database:
- ModelSEED rxn18496 (ATP phosphohydrolase (disaccharide-importing); 3.6.3.18-RXN.ce.metaexp.CPD-11607_CPD-11607; oligosaccharide-transporting ATPase): H2O [inside] + ATP [inside] + beta-D-Galactosyl-(1->4)-L-rhamnose [outside] = ADP [inside] + Phosphate [inside] + H+ [inside] + beta-D-Galactosyl-(1->4)-L-rhamnose [inside]
